MNXR161681: Phospholipid: diacylglycerol acyltransferase (14:0/20:5(5Z,8Z,11Z,14Z,17Z)/18:2(9Z,12Z))

Reaction: 1,2-Diacyl-sn-glycerol(14:0/20:5(5Z,8Z,11Z,14Z,17Z)) (MNXM1091508) + Phosphatidylcholine(18:1(9Z)/18:2(9Z,12Z)) (MNXM1093766) = 1-18:1(9Z)-2-lysophosphatidylcholine (MNXM1091652) + Triacylglycerol (14:0/20:5(5Z,8Z,11Z,14Z,17Z)/18:2(9Z,12Z)) (MNXM1094166)
Not balanced or not checked.
Compounds:
- 1,2-Diacyl-sn-glycerol(14:0/20:5(5Z,8Z,11Z,14Z,17Z)) (MNXM1091508; biggM:12dgr140205n3)
- Phosphatidylcholine(18:1(9Z)/18:2(9Z,12Z)) (MNXM1093766; biggM:pc1819Z182n6)
- 1-18:1(9Z)-2-lysophosphatidylcholine (MNXM1091652; biggM:1agpc181)
- Triacylglycerol (14:0/20:5(5Z,8Z,11Z,14Z,17Z)/18:2(9Z,12Z)) (MNXM1094166; biggM:tag140205n3182n6)

The same reaction in each source database:
- BiGG PLDAGAT_MYRS_EPA_LNA_PC_6_c (Phospholipid: diacylglycerol acyltransferase (14:0/20:5(5Z,8Z,11Z,14Z,17Z)/18:2(9Z,12Z))): 1-18:1(9Z)-2-lysophosphatidylcholine + Triacylglycerol (14:0/20:5(5Z,8Z,11Z,14Z,17Z)/18:2(9Z,12Z)) = 1,2-Diacyl-sn-glycerol(14:0/20:5(5Z,8Z,11Z,14Z,17Z)) + Phosphatidylcholine(18:1(9Z)/18:2(9Z,12Z))
